A KEGG ortholog group

Functional classification:
- KEGG Orthology (KO) > Not Included in Pathway or Brite > Poorly characterized > General function prediction only

This ortholog is PhnB protein.
KEGG ortholog K04750
Symbol: phnB

Genes in model organisms:
- Escherichia coli K-12 MG1655: yjdN
- Mycobacterium tuberculosis H37Rv: Rv0887c
- Pseudomonas aeruginosa PAO1: PA1353

Cross-references:
- COG: COG2764
